Organism: Homo sapiens

Complexes listed under this subunit:
1. [this subunit] x2 [PDB; PDB:1xo5, PDB:6ocx, PDB:1y1a, PDB:6od0]

Subunit: CIB1